A lipid-related gene of Caenorhabditis elegans (LIPID MAPS Proteome Database).

EC Number: 4.2.1.17
Catalytic Activity: (3S)-3-hydroxyacyl-CoA = trans-2(or 3)-enoyl- CoA + H(2)O.
Pathway: Lipid metabolism; fatty acid beta-oxidation.
Similarity: Belongs to the enoyl-CoA hydratase/isomerase family. {ECO:0000305}.
Subcellular Location: Mitochondrion matrix {ECO:0000250}.
Subunit: Homohexamer. {ECO:0000250}.
KEGG pathways: Carbon metabolism
GO function: enoyl-CoA hydratase activity (IEA)
GO process: fatty acid beta-oxidation (IEA)
GO component: mitochondrion (IDA)
Domains: ClpP/crotonase-like domain; Crontonase, C-terminal; Crotonase_core_superfam; Enoyl-CoA hydratase/isomerase, conserved site

Together, these records describe ech-6, Protein ECH-6 (Caenorhabditis elegans).